MNXR183345: S-adenosyl-L-methionine:2-(3-carboxy-3-aminopropyl)-L-histidine-[translation elongation factor 2] methyltransferase

Reaction: 3 S-adenosyl-L-homocysteine (MNXM1102167) + Diphthine (MNXM735384) = 3 S-adenosyl-L-methionine (MNXM1363767) + 2-(3-amino-3-carboxypropyl)-L-histidine (MNXM3804)
Not balanced or not checked.
Compounds:
- S-adenosyl-L-homocysteine (MNXM1102167; chebi:57856), C14H20N6O5S, charge 0, SMILES NC1=NC=NC2=C1N=CN2[C@@H]1O[C@H](CSCC[C@H]([NH3+])C(=O)[O-])[C@@H](O)[C@H]1O
- Diphthine (MNXM735384; seedM:cpd11893), C14H21N5O4*2, charge 0, SMILES [*]NC(=O)[C@H](CC1=CNC(CC[C@@H](C(=O)[O-])[N+](C)(C)C)=N1)NC([*])=O
- S-adenosyl-L-methionine (MNXM1363767; chebi:59789), C15H23N6O5S, charge 1, SMILES C[S+](CC[C@H]([NH3+])C(=O)[O-])C[C@H]1O[C@@H](N2C=NC3=C2N=CN=C3N)[C@H](O)[C@@H]1O
- 2-(3-amino-3-carboxypropyl)-L-histidine (MNXM3804; chebi:17144), C10H16N4O4, charge 0, SMILES NC(CCC1=NC=C(C[C@H](N)C(=O)O)N1)C(=O)O

The same reaction in each source database:
- ModelSEED rxn40143 (S-adenosyl-L-methionine:2-(3-carboxy-3-aminopropyl)-L-histidine-[translation elongation factor 2] methyltransferase): 3 S-Adenosyl-L-methionine + 2-(3-Carboxy-3-aminopropyl)-L-histidine = 3 S-Adenosyl-homocysteine + 3 H+ + Diphthine
